EC 2.3.3.17: methylthioalkylmalate synthase (BRENDA)
Synonyms: MAM, MAM synthase, MAM1, MAM2, MAM3, MAMS, methylthioalkylmalate synthase 1, methylthioalkylmalate synthase1
BRENDA pathways: leucine metabolism
KEGG pathways: Biosynthesis of secondary metabolites; Glucosinolate biosynthesis; Pyruvate metabolism; Valine, leucine and isoleucine biosynthesis
MetaCyc pathways: 3-methylbutanol biosynthesis (engineered); L-homomethionine biosynthesis; L-leucine biosynthesis; aliphatic glucosinolate biosynthesis, side chain elongation cycle

Protein in Arabidopsis thaliana: MAM1 (Q9FG67) [Benderoth 2009]; studied in [Gao 2006]; MAM1 (Q9FG67), MAM3 (Q9FN52) (MAM1 (Q9FG67): ecotype Columbia-0; MAM3 (Q9FN52): ecotype Columbia-0) [de Kraker 2011, Redovnikovic 2012]; MAM1 (Q9FG67) (ecotype Col-0) [Kroymann 2001, Petersen 2019]; MAM3 (Q9FN52) (ecotype Columbia) [Textor 2007]; MAM1 (Q9FG67) (ecotype Columbia) [Textor 2004]; MAM2 (Q8VX04), MAM1 (Q9FG67) (ecotypes Col-0, Ler-0, and Sorbo; MAM2 (Q8VX04): ecotypes Col-0, Ler-0, and Sorbo; MAM1 (Q9FG67): ecotypes Col-0, Ler-0, and Sorbo) [Benderoth 2006]
Natural substrates and products in Arabidopsis thaliana: an omega-(methylthio)-2-oxoalkanoate + acetyl-CoA + H2O -> a 2-[omega-(methylthio)alkyl]malate + CoA [Benderoth 2009, Gao 2006, de Kraker 2011, Textor 2004, Benderoth 2006]; 2-oxo-4-methylthiobutanoate + acetyl-CoA + H2O -> 2-(2'-methylthio)ethylmalate + CoA [Kroymann 2001]
Substrates and products in Arabidopsis thaliana: 4-methylthio-2-oxobutanoate + acetyl-CoA + H2O -> 2-(2'-methylthioethyl)malate + CoA (substrate for isoforms MAM1, MAM2, and MAM3) [Benderoth 2009]; 5-methylthio-2-oxopentanoate + acetyl-CoA + H2O -> 2-(3'-methylthiopropyl)malate + CoA (substrate for isoforms MAM1 and MAM3) [Benderoth 2009]; 6-methylthio-2-oxohexanoate + acetyl-CoA + H2O -> 2-(4-methylthiobutyl)malate + CoA (low activity substrate for isoforms MAM1 and MAM3) [Benderoth 2009]; 7-methylthio-2-oxoheptanoate + acetyl-CoA + H2O -> 2-(5-methylthiopentyl)malate + CoA (substrate for isoform MAM3) [Benderoth 2009]; 8-methylthio-2-oxooctanoate + acetyl-CoA + H2O -> 2-(6-methylthiohexyl)malate + CoA (substrate for isoform MAM3) [Benderoth 2009]; 9-methylthio-2-oxononanoate + acetyl-CoA + H2O -> 2-(7-methylthiohepyl)malate + CoA (substrate for isoform MAM3) [Benderoth 2009]; 4-methylthio-2-oxobutyrate + acetyl-CoA + H2O -> 2-(2'-methylthioethyl)malate + CoA [de Kraker 2011]; 5-methylthio-2-oxopentanoate + acetyl-CoA + H2O -> ? [de Kraker 2011]; 6-methylthio-2-oxohexanoate + acetyl-CoA + H2O -> 2-(4-methylthiobutyl)malate + CoA [de Kraker 2011, Textor 2007, Benderoth 2006]; 2-oxoisovalerate + acetyl-CoA -> isopropylmalate + CoA [Textor 2007]; 4-methyl-2-oxopentanoate + acetyl-CoA -> ? [Textor 2007]; 4-methylthio-2-oxobutanoate + acetyl-CoA + H2O -> 2-(2'-methylthioethyl)-malate + CoA [Textor 2007]; 5-methyl-2-oxohexanoate + acetyl-CoA -> ? [Textor 2007]; 5-methylthio-2-oxopentanoate + acetyl-CoA -> ? [Textor 2007]; 8-methylthio-2-oxooctanoate + acetyl-CoA + H2O -> 2-(6-methylthiohexyl)malate + CoA [Textor 2007]; 9-methylthio-2-oxononanoate + acetyl-CoA -> ? [Textor 2007]; 2-oxo-dodecanoate is not a substrate for isoform MAM3 [Textor 2007]; pyruvate + acetyl-CoA -> citramalate + CoA [Textor 2007]; 2-oxoheptanoate + acetyl-CoA + H2O -> 2-pentylmalate + CoA (84% activity compared to 5-methylthio-2-oxopentanoate) [Textor 2004]; 2-oxohexanoate + acetyl-CoA + H2O -> 2-butylmalate + CoA (17% activity compared to 5-methylthio-2-oxopentanoate) [Textor 2004]; 4-methylthio-2-oxobutanoate + acetyl-CoA + H2O -> 2-(2'-methylthioethyl)malate + CoA (86% activity compared to 5-methylthio-2-oxopentanoate) [Textor 2004]; 5-methylthio-2-oxopentanoate + acetyl-CoA + H2O -> 2-(3'-methylthiopropyl)malate + CoA (100% activity) [Textor 2004]; no activity with 6-methylthio-2-oxohexanoate, 2-oxopentanoate, 2-oxooctanoate, glyoxylate, pyruvate, 2-oxoisovalerate, 2-phenylpyruvate, oxaloacetate, 2-oxoglutarate, and 2-oxoadipate [Textor 2004]
Substrates and products in Arabidopsis thaliana: 4-methylthio-2-oxobutanoate + acetyl-CoA + H2O -> 2-(2'-methylthioethyl)malate + CoA [Benderoth 2006]; 5-methylthio-2-oxopentanoate + acetyl-CoA + H2O -> 2-(3'-methylthiopropyl)malate + CoA [Benderoth 2006]
Metals and ions in Arabidopsis thaliana: Mn2+ (highest activity with Mn2+) [Textor 2007]; Co2+ (activates nearly equivalent to Mn2+) [Textor 2004]; Fe2+ (activates nearly equivalent to Mn2+) [Textor 2004]; Mn2+ (optimal activity at 4 mM) [Textor 2004]; Cu2+ and Zn2+ do not support catalysis at all [Textor 2004]; Ni2+ (activates nearly equivalent to Mn2+) [Textor 2004]; Mn2+ (required) [Benderoth 2006]
Activators (+) in Arabidopsis thaliana: dithiothreitol (isoform MAM3 has no requirement for dithiothreitol) [Textor 2007]; ADP (the addition of ADP increases the rate of reaction over 10fold) [Textor 2004]; ATP (the addition of 20 mM ATP increases the rate of reaction over 10fold) [Textor 2004]; dithiothreitol (required for activity) [Textor 2004]
Inhibitors (-) in Arabidopsis thaliana: ATP [Textor 2007]; EDTA (complete inhibition at 0.04 mM) [Textor 2007]; EDTA (complete inhibition at 0.2 mM) [Textor 2004]; iodoacetamide (effective inhibitor, complete inhibition at 1 mM) [Textor 2004]
IC50 in Arabidopsis thaliana: 0.01 mM for EDTA (at pH 8.0 and 32°C) [Textor 2007]; 18 mM for ATP (at pH 8.0 and 32°C) [Textor 2007]
KM in Arabidopsis thaliana: 0.081 mM for 9-methylthio-2-oxononanoate (at pH 8.0 and 32°C) [Textor 2007]; 0.253 mM for 8-methylthio-2-oxooctanoate (at pH 8.0 and 32°C) [Textor 2007]; 0.463 mM for 6-methylthio-2-oxohexanoate (at pH 8.0 and 32°C) [Textor 2007]; 0.476 mM for 5-methylthio-2-oxopentanoate (at pH 8.0 and 32°C) [Textor 2007]; 0.932 mM for 4-methylthio-2-oxobutanoate (at pH 8.0 and 32°C) [Textor 2007]; 1 mM for 2-oxoisovalerate (at pH 8.0 and 32°C) [Textor 2007]; 2.3 mM for acetyl-CoA (at pH 8.0 and 32°C) [Textor 2007]; 8.6 mM for pyruvate (at pH 8.0 and 32°C) [Textor 2007]; 0.245 mM for acetyl-CoA (at pH 8.5 and 32°C) [Textor 2004]; 0.64 mM for 5-methylthio-2-oxopentanoate (at pH 8.5 and 32°C) [Textor 2004]; 3 mM for 4-methylthio-2-oxobutanoate (at pH 8.5 and 32°C) [Textor 2004]
kcat in Arabidopsis thaliana: 0.03 s-1 for 9-methylthio-2-oxononanoate (at pH 8.0 and 32°C) [Textor 2007]; 0.17 s-1 for pyruvate (at pH 8.0 and 32°C) [Textor 2007]; 0.18 s-1 for 2-oxoisovalerate (at pH 8.0 and 32°C) [Textor 2007]; 0.3 s-1 for 8-methylthio-2-oxooctanoate (at pH 8.0 and 32°C) [Textor 2007]; 1.3 s-1 for 4-methylthio-2-oxobutanoate (at pH 8.0 and 32°C) [Textor 2007]; 1.3 s-1 for 5-methylthio-2-oxopentanoate (at pH 8.0 and 32°C) [Textor 2007]; 2.5 s-1 for 6-methylthio-2-oxohexanoate (at pH 8.0 and 32°C) [Textor 2007]; 3 s-1 for acetyl-CoA (at pH 8.0 and 32°C) [Textor 2007]
kcat/KM in Arabidopsis thaliana: 0.023 mM-1 s-1 for pyruvate (at pH 8.0 and 32°C) [Textor 2007]; 0.2 mM-1 s-1 for 2-oxoisovalerate (at pH 8.0 and 32°C) [Textor 2007]; 0.37 mM-1 s-1 for 9-methylthio-2-oxononanoate (at pH 8.0 and 32°C) [Textor 2007]; 1.28 mM-1 s-1 for 8-methylthio-2-oxooctanoate (at pH 8.0 and 32°C) [Textor 2007]; 1.3 mM-1 s-1 for acetyl-CoA (at pH 8.0 and 32°C) [Textor 2007]; 1.38 mM-1 s-1 for 4-methylthio-2-oxobutanoate (at pH 8.0 and 32°C) [Textor 2007]; 2.73 mM-1 s-1 for 5-methylthio-2-oxopentanoate (at pH 8.0 and 32°C) [Textor 2007]; 5.4 mM-1 s-1 for 6-methylthio-2-oxohexanoate (at pH 8.0 and 32°C) [Textor 2007]
Function in Arabidopsis thaliana: metabolism (isoform MAM3 catalyzes the formation of all glucosinolate chain lengths in vivo) [Textor 2007]; metabolism the enzyme catalyses the committing step of amino acid chain elongation in glucosinolate biosynthesis and plays an important role in determining the glucosinolate composition of Brassicaceae species, including Arabidopsis thaliana. MAM1 is responsible for homophenylalanine production Arabidopsis thaliana [Petersen 2019]
Localisation in Arabidopsis thaliana: chloroplast [Textor 2007]
Source tissue in Arabidopsis thaliana: leaf [Benderoth 2009, Redovnikovic 2012, Textor 2004]; seed [Benderoth 2009]; flower [Redovnikovic 2012]; fruit [Redovnikovic 2012]; phloem [Redovnikovic 2012]; root [Redovnikovic 2012]; seedling [Redovnikovic 2012]; stem [Redovnikovic 2012]
Variants in Arabidopsis thaliana: A290G the strain harbouring the MAM1 variant produces more thrice-elongated methionine than the native MAM1 [Petersen 2019]; A290S unchanged composition of chain-elongated amino acids. The strain harbouring the MAM1 variant produces more thrice-elongated methionine than the native MAM1 [Petersen 2019]; A290T in the strain harbouring the MAM1 variant, SSU3 protein level is higher than in the strain harbouring wild-type MAM1. No chain-elongated amino acid products are found [Petersen 2019]; A290T the strain harbouring the MAM1 variant does not produce any of the chain-elongated amino acid products [Petersen 2019]; G259A in the strain harbouring the MAM1 variant, SSU3 protein level is higher than in the strain harbouring wild-type MAM1. No chain-elongated amino acid products are found [Petersen 2019]; G259A the strain harbouring the MAM1 variant does not produce amino acids elongated more than twice [Petersen 2019]; G259A the strain harbouring the MAM1 variant does not produce any of the chain-elongated amino acid products [Petersen 2019]; T257C the strain harbouring the MAM1 variant produces more thrice-elongated methionine than the native MAM1 [Petersen 2019]; T257D in the strain harbouring the MAM1 variant, SSU3 protein level is higher than in the strain harbouring wild-type MAM1. The strain harbouring the MAM1 variant produces more thrice-elongated methionine than the native MAM1 [Petersen 2019]; T257G the strain harbouring the MAM1 variant does not produce amino acids elongated more than twice [Petersen 2019]; T257G/G259A the strain harbouring the MAM1 variant produces tetra-elongated methionine [Petersen 2019]; T257G/G259A/A290G the strain harbouring the MAM1 variant produces tetra-elongated methionine. Unchanged composition of chain-elongated amino acids, although the production is dramatically reduced [Petersen 2019]; T257G/G259A/L186M the strain harbouring the MAM1 variant produces tetra-elongated methionine [Petersen 2019]; T257N T257S shows nearly 3fold higher L-homophenylalanine production than the native MAM1. In the strain harbouring the MAM1 variant, SSU3 protein level is higher than in the strain harbouring wild-type MAM1. Low levels of chain-elongated amino acid products are found [Petersen 2019]; T257S the strain harbouring the MAM1 variant shows higher MAM1 levels, although this does not result in correspondingly higher levels of chain-elongated products [Petersen 2019]
Subunits in Arabidopsis thaliana: monomer (1 * 53000, isoform MAM3, calculated from amino acid sequence) [de Kraker 2011]; monomer (1 * 53200, isoform MAM1, calculated from amino acid sequence) [de Kraker 2011]; x * 53000, SDS-PAGE [Textor 2007]; monomer (1 * 50000, SDS-PAGE) [Textor 2004]; monomer (1 * 51200, calculated from amino acid sequence) [Textor 2004]
Molecular weight in Arabidopsis thaliana: 53000 Da [de Kraker 2011]; 53200 Da [de Kraker 2011]; 53000 Da (x * 53000, SDS-PAGE) [Textor 2007]; 50000 Da (1 * 50000, SDS-PAGE) [Textor 2004]; 51200 Da [Textor 2004]; 52000 Da (gel filtration) [Textor 2004]
pH optimum in Arabidopsis thaliana: 8 [Textor 2007]; 8.5 [Textor 2004]
pH range in Arabidopsis thaliana: 6.3-9.2 (50% activity at pH 6.3 and 9.0) [Textor 2007]; 7.4-9.7 (50% activity at pH 7.4 and 9.7) [Textor 2004]
Temperature optimum in Arabidopsis thaliana: 32 °C [Textor 2007, Textor 2004]
Temperature range in Arabidopsis thaliana: 25-39 °C (70% activity at 25°C and 39°C) [Textor 2007]
Cloning in Arabidopsis thaliana: expressed in Escherichia coli BL21(DE3) cells [de Kraker 2011, Kroymann 2001, Textor 2007, Textor 2004, Benderoth 2006]; fifteen MAM1 variants are characterised by as well as the native MAM1 heterologous expression in Escherichia coli NEB10B [Petersen 2019]
Purification in Arabidopsis thaliana: Ni-NTA agarose column chromatography [de Kraker 2011]; Ni-NTA column chromatography [Textor 2007]; phenyl Sepharose column chromatography and Superdex 200 gel filtration [Textor 2004]; His Bind column chromatography [Benderoth 2006]
Names used in Arabidopsis thaliana: MAM1 (isoform) [Benderoth 2009, de Kraker 2011, Redovnikovic 2012, Textor 2004, Benderoth 2006]; MAM2 (isoform) [Benderoth 2009, Benderoth 2006]; MAM3 (isoform) [Benderoth 2009, de Kraker 2011, Redovnikovic 2012, Benderoth 2006]; MAM [Gao 2006]; MAM synthase [Redovnikovic 2012]; MAM1 [Kroymann 2001, Petersen 2019]; methylthioalkylmalate synthase1 [Kroymann 2001]; MAM3 (isoform, formerly known as MAM-L) [Textor 2007]; MAMS [Textor 2004]; methylthioalkylmalate synthase 1 [Petersen 2019]

Protein in Brassica oleracea: A0A0B5GPY2 (variant alboglabra) [Yin 2015]; studied in [Gao 2006]
Natural substrates and products in Brassica oleracea: an omega-(methylthio)-2-oxoalkanoate + acetyl-CoA + H2O -> a 2-[omega-(methylthio)alkyl]malate + CoA [Yin 2015, Gao 2006]
Expression in Brassica oleracea: up-regulated (the enzyme is expressed throughout leaf development with lower transcript levels during the younger stages. The expression level of MAM1 is high at the vegetative-reproductive transition phase and significantly high in genotypes with high glucoraphanin content) [Yin 2015]
Source tissue in Brassica oleracea: cotyledon [Yin 2015]; flower [Yin 2015]; leaf [Yin 2015]; silique [Yin 2015]; stem [Yin 2015]
Subunits in Brassica oleracea: x * 42000, calculated from amino acid sequence [Yin 2015]
Molecular weight in Brassica oleracea: 42000 Da [Yin 2015]
pI in Brassica oleracea: 6.9 (calculated from amino acid sequence) [Yin 2015]
Cloning in Brassica oleracea: expressed in Escherichia coli DH5alpha cells [Yin 2015]
Names used in Brassica oleracea: MAM1 [Yin 2015]; methylthioalkylmalate synthase 1 [Yin 2015]; MAM [Gao 2006]

Protein in Arabidopsis lyrata subsp. petraea: studied in [Heidel 2006, Clauss 2006]
Source tissue in Arabidopsis lyrata subsp. petraea: leaf [Heidel 2006, Clauss 2006]
Names used in Arabidopsis lyrata subsp. petraea: MAM [Heidel 2006, Clauss 2006]

References:
[Heidel 2006] Heidel, A.J.; Clauss, M.J.; Kroymann, J.; Savolainen, O.; Mitchell-Olds, T. Natural variation in MAM within and between populations of Arabidopsis lyrata determines glucosinolate phenotype (2006), Genetics, 173, 1629-1636.
[Clauss 2006] Clauss, M.J.; Dietel, S.; Schubert, G.; Mitchell-Olds, T. Glucosinolate and trichome defenses in a natural Arabidopsis lyrata population (2006), J. Chem. Ecol., 32, 2351-2373.
[Yin 2015] Yin, L.; Chen, C.; Chen, G.; Cao, B.; Lei, J. Molecular cloning, expression pattern and genotypic effects on glucoraphanin biosynthetic related genes in Chinese kale (Brassica oleracea var. alboglabra Bailey) (2015), Molecules, 20, 20254-20267.
[Benderoth 2009] Benderoth, M.; Pfalz, M.; Kroymann, J. Methylthioalkylmalate synthases: Genetics, ecology and evolution (2009), Phytochem. Rev., 8, 255-268.
[Gao 2006] Gao, M.; Li, G.; Potter, D.; McCombie, W.R.; Quiros, C.F. Comparative analysis of methylthioalkylmalate synthase (MAM) gene family and flanking DNA sequences in Brassica oleracea and Arabidopsis thaliana (2006), Plant Cell Rep., 25, 592-598.
[de Kraker 2011] de Kraker, J.W.; Gershenzon, J. From amino acid to glucosinolate biosynthesis: protein sequence changes in the evolution of methylthioalkylmalate synthase in Arabidopsis (2011), Plant Cell, 23, 38-53.
[Redovnikovic 2012] Redovnikovic, I.R.; Textor, S.; Lisnic, B.; Gershenzon, J. Expression pattern of the glucosinolate side chain biosynthetic genes MAM1 and MAM3 of Arabidopsis thaliana in different organs and developmental stages (2012), Plant Physiol. Biochem., 53, 77-83.
[Kroymann 2001] Kroymann, J.; Textor, S.; Tokuhisa, J.G.; Falk, K.L.; Bartram, S.; Gershenzon, J.; Mitchell-Olds, T. A gene controlling variation in Arabidopsis glucosinolate composition is part of the methionine chain elongation pathway (2001), Plant Physiol., 127, 1077-1088.
[Textor 2007] Textor, S.; de Kraker, J.W.; Hause, B.; Gershenzon, J.; Tokuhisa, J.G. MAM3 catalyzes the formation of all aliphatic glucosinolate chain lengths in Arabidopsis (2007), Plant Physiol., 144, 60-71.
[Textor 2004] Textor, S.; Bartram, S.; Kroymann, J.; Falk, K.L.; Hick, A.; Pickett, J.A.; Gershenzon, J. Biosynthesis of methionine-derived glucosinolates in Arabidopsis thaliana: recombinant expression and characterization of methylthioalkylmalate synthase, the condensing enzyme of the chain-elongation cycle (2004), Planta, 218, 1026-1035.
[Benderoth 2006] Benderoth, M.; Textor, S.; Windsor, A.; Mitchell-Olds, T.; Gershenzon, J.; Kroymann, J. Positive selection driving diversification in plant secondary metabolism (2006), Proc. Natl. Acad. Sci. USA, 103, 9118-9123.
[Petersen 2019] Petersen, A.; Hansen, L.G.; Mirza, N.; Crocoll, C.; Mirza, O.; Halkier, B.A. Changing substrate specificity and iteration of amino acid chain elongation in glucosinolate biosynthesis through targeted mutagenesis of Arabidopsis methylthioalkylmalate synthase 1 (2019), Biosci. Rep., 39, BSR20190446 .